WDR19: pathway-derived functional interactions
Reactome functional interaction network. Organism: Homo sapiens.

WDR19 is functionally linked, without direction, to [same complex, shared input] CLUAP1, DYNC2H1, DYNC2I1, DYNC2I2, DYNC2LI1, DYNLL1, DYNLL2, DYNLRB1, DYNLRB2, GPR161, IFT122, IFT140, IFT172, IFT20, IFT22, IFT25, IFT27, IFT43, IFT46, IFT52, IFT56, IFT57, IFT70B, IFT74, IFT80, IFT81, IFT88, KIF3A, KIF3B, KIF3C, KIFAP3, TRAF3IP1, TTC21B, TULP3, WDR35.
WDR19 is functionally linked, without direction, to [same reaction] GNAS.